1,6-anhydro-N-acetylmuramate degradation in Gloeobacter violaceus (strain ATCC 29082 / PCC 7421)

Class: Amino-sugar metabolism

Member: Anhydro-N-acetylmuramic acid kinase, gene anmK (glr3746), UniProt Q7NEY1, EC 2.7.1.170
  1,6-anhydro-N-acetyl-beta-muramate + ATP + H2O = N-acetyl-D-muramate 6-phosphate + ADP + H(+) [RHEA:24952]
  Function: Catalyzes the specific phosphorylation of 1,6-anhydro-N-acetylmuramic acid (anhMurNAc) with the simultaneous cleavage of the 1,6-anhydro ring, generating MurNAc-6-P. Is required for the utilization of anhMurNAc either imported from the medium or derived from its own cell wall murein, and thus plays a role in cell wall recycling.
  Evidence for the pathway: by sequence model
